Kinetic measurements of one enzymatic reaction
Ashbya gossypii: Xaa-Pro aminopeptidase (EC 3.4.11.9), AGOS_ACL028W (Q75CD7). Source: Structure of the human aminopeptidase XPNPEP3 and comparison of its in vitro activity with Icp55 orthologs: Insights into diverse cellular processes (PMID 28476889).
  - forward direction; cofactor Mn2+; rate law Michaelis-Menten; recombinant; 55 °C; kcat 294.1 ± 19.01 s^-1, concentration(Met-Pro-Ala) 0.002 to 0.005 M, Km(Met-Pro-Ala) 0.00224 ± 0.0004 M, concentration(Mn2+) 0.001 M
Gibberella zeae: Xaa-Pro aminopeptidase (EC 3.4.11.9), FGRAMPH1_01T27409 (I1RY72). Source: Structure of the human aminopeptidase XPNPEP3 and comparison of its in vitro activity with Icp55 orthologs: Insights into diverse cellular processes (PMID 28476889).
  - forward direction; cofactor Mn2+; rate law Michaelis-Menten; recombinant; 55 °C; concentration(Met-Pro-Ala) 0.002 to 0.005 M, concentration(Mn2+) 0.001 M, kcat 177.3 ± 7.25 s^-1, Km(Met-Pro-Ala) 0.00174 ± 0.00017 M
Homo sapiens: Xaa-Pro aminopeptidase (EC 3.4.11.9), XPNPEP3 (Q9NQH7). Source: Structure of the human aminopeptidase XPNPEP3 and comparison of its in vitro activity with Icp55 orthologs: Insights into diverse cellular processes (PMID 28476889).
  - forward direction; cofactor Mn2+; rate law Michaelis-Menten; recombinant; 55 °C; Km(Met-Pro-Ala) 0.00162 ± 0.00032 M, concentration(Met-Pro-Ala) 0.002 to 0.005 M, concentration(Mn2+) 0.001 M, kcat 179.4 ± 12.8 s^-1
Xanthomonas campestris: Xaa-Pro aminopeptidase (EC 3.4.11.9), pepP (Q8P5S7). Source: Structure of the human aminopeptidase XPNPEP3 and comparison of its in vitro activity with Icp55 orthologs: Insights into diverse cellular processes (PMID 28476889).
  - forward direction; cofactor Mn2+; rate law Michaelis-Menten; recombinant; 55 °C; concentration(Met-Pro-Ala) 0.002 to 0.005 M, concentration(Mn2+) 0.001 M, Km(Met-Pro-Ala) 0.00023 ± 2e-05 M, kcat 29.31 ± 0.19 s^-1

Reaction: H2O + Met-Pro-Ala <-> Methionine + Pro-Ala (SABIO-RK)